DNA repair/transcription protein MET18/MMS19
KEGG ortholog K15075
Symbol: MET18, MMS19

Functional classification
KEGG Orthology (KO) > Brite Hierarchies > Protein families: genetic information processing > Chromosome and associated proteins
KEGG Orthology (KO) > Brite Hierarchies > Protein families: genetic information processing > DNA repair and recombination proteins
Chromosome and associated proteins > Eukaryotic type > Centrosome formation proteins > Spindle formation proteins
DNA repair and recombination proteins > Eukaryotic type > SSBR (single strand breaks repair) > NER (nucleotide excision repair) > Other NER factors

Genes in model organisms
Homo sapiens (human): MMS19
Mus musculus (house mouse): Mms19
Drosophila melanogaster (fruit fly): Mms19
Caenorhabditis elegans (nematode): mms-19
Saccharomyces cerevisiae (budding yeast): MET18
Arabidopsis thaliana (thale cress): MET18
Rattus norvegicus (rat): Mms19
Danio rerio (zebrafish): mms19
Schizosaccharomyces pombe (fission yeast): mms19
Oryza sativa japonica (Japanese rice): 4342544

References
Kou H et al. Mms19 protein functions in nucleotide excision repair by sustaining an adequate cellular concentration of the TFIIH component Rad3. Proc Natl Acad Sci U S A 105:15714-9 (2008) doi:10.1073/pnas.0710736105
Seroz T et al. Cloning of a human homolog of the yeast nucleotide excision repair gene MMS19 and interaction with transcription repair factor TFIIH via the XPB and XPD helicases. Nucleic Acids Res 28:4506-13 (2000) doi:10.1093/nar/28.22.4506
